Automatic matches of the figure's words to Homo sapiens gene names (unchecked): FBXW7, LDLR, RHOB, HMGCR, SQLE

Caption: Proposed model of regulation of endothelial barrier function by FBXW7. In quiescent endothelium, SREBP is efficiently degraded via the proteasome because of FBXW7-mediated ubiquitination, so there is no or little activation of the cholesterol pathway. RhoB is expressed at low levels; the expressed RhoB is modified with a geranylgeranyl group to be inactive and stored in vesicles or with a farnesyl group to be active at the cell periphery. Upon loss of FBXW7, SREBP is stabilized, which results in activation of the cholesterol pathway by induction of HMCGR. Therefore, more GGPP and FPP is generated to modify RhoB. More RhoB will accumulate in the vesicles, but more RhoB will also be active at the cell periphery, inducing stress fiber formation and contraction. Addition of FTI will rescue this effect, because this induces geranylgeranylation of RhoB, an effect that is mimicked by GGPP. Addition of GGTI will lead to a switch toward farnesylation of RhoB that promotes its signaling at the plasma membrane and thus is detrimental for endothelial barrier function.
Paper: FBXW7 regulates endothelial barrier function by suppression of the cholesterol synthesis pathway and prenylation of RhoB. Manon C. A. Pronk, et al. Mol Biol Cell. 2019 Mar 1;30(5):607-621. PMC6589702, F8
Pathway figure: Proposed model of regulation of endothelial barrier function by FBXW7
